naphthenic acid
organism not stated, Comparative Toxicogenomics Database, MeSH C046170

Naphthenic acid binds to protein:
- AHR (PMID 15244322)
